IZUMO1R: pathway-derived functional interactions
Reactome functional interaction network. Organism: Homo sapiens.

- IZUMO1R is acted on by [catalysis] GPLD1.